Fbxl18 (MGI:MGI:2444450)
Organism: Mus musculus
Type: Gene Ontology causal activity model

Annotated activities:
- Fbxl18 has protein binding; input Irf8 [physical interaction: PMID 25331958]